Organism: Helicobacter pylori (strain ATCC 700392 / 26695) (Campylobacter pylori)

Member: S-adenosylmethionine:tRNA ribosyltransferase-isomerase, gene queA (HP_1062), UniProt O25702, EC 2.4.99.17
  7-aminomethyl-7-carbaguanosine(34) in tRNA + S-adenosyl-L-methionine = epoxyqueuosine(34) in tRNA + adenine + L-methionine + 2 H(+) [RHEA:32155]
  Location: Cytoplasm
  Function: Transfers and isomerizes the ribose moiety from AdoMet to the 7-aminomethyl group of 7-deazaguanine (preQ1-tRNA) to give epoxyqueuosine (oQ-tRNA).
  Evidence for the pathway: by sequence model
Member: NADPH-dependent 7-cyano-7-deazaguanine reductase, gene queF (HP_1413), UniProt O25959, EC 1.7.1.13
  7-aminomethyl-7-carbaguanine + 2 NADP(+) = 7-cyano-7-carbaguanine + 2 NADPH + 3 H(+) [RHEA:13409]
  Location: Cytoplasm
  Function: Catalyzes the NADPH-dependent reduction of 7-cyano-7-deazaguanine (preQ0) to 7-aminomethyl-7-deazaguanine (preQ1).
  Evidence for the pathway: by sequence model
Member: Epoxyqueuosine reductase QueH, gene queH (HP_0100), UniProt O24926, EC 1.17.99.6
  epoxyqueuosine(34) in tRNA + AH2 = queuosine(34) in tRNA + A + H2O [RHEA:32159] PMID:28128549
  Function: Catalyzes the conversion of epoxyqueuosine (oQ) to queuosine (Q), which is a hypermodified base found in the wobble positions of tRNA(Asp), tRNA(Asn), tRNA(His) and tRNA(Tyr).
  Evidence for the pathway: curator inference (PMID:28128549)
Member: Queuine tRNA-ribosyltransferase, gene tgt (HP_0281), UniProt O08314, EC 2.4.2.29
  7-aminomethyl-7-carbaguanine + guanosine(34) in tRNA = 7-aminomethyl-7-carbaguanosine(34) in tRNA + guanine [RHEA:24104]
  Cofactors: Zn(2+)
  Evidence for the pathway: by sequence model

Pathway: tRNA-queuosine biosynthesis (trna modification) in Helicobacter pylori (strain ATCC 700392 / 26695) (Campylobacter pylori).
